RHEA:38723: 1-O-hexadecyl-2-O-methyl-sn-glycerol + 1,2-di-(9Z-octadecenoyl)-sn-glycero-3-phosphocholine = 1-O-hexadecyl-2-O-methyl-3-(9Z)-octadecenoyl-sn-glycerol + (9Z-octadecenoyl)-sn-glycero-3-phosphocholine

Left side:
- 1-O-hexadecyl-2-O-methyl-sn-glycerol [1-O-palmityl-2-O-methyl-sn-glycerol]: CHEBI:76063; formula C20H42O3, charge 0; SMILES CCCCCCCCCCCCCCCCOC[C@H](CO)OC
- 1,2-di-(9Z-octadecenoyl)-sn-glycero-3-phosphocholine [1,2-dioleoyl-sn-glycero-3-phosphocholine]: CHEBI:74669; formula C44H84NO8P, charge 0; SMILES CCCCCCCC/C=C\CCCCCCCC(=O)OC[C@H](COP(=O)([O-])OCC[N+](C)(C)C)OC(=O)CCCCCCC/C=C\CCCCCCCC
Right side:
- 1-O-hexadecyl-2-O-methyl-3-(9Z)-octadecenoyl-sn-glycerol [1-palmityl-2-methyl-3-oleoyl-sn-glycerol]: CHEBI:76064; formula C38H74O4, charge 0; SMILES CCCCCCCC/C=C\CCCCCCCC(=O)OC[C@@H](COCCCCCCCCCCCCCCCC)OC
- (9Z-octadecenoyl)-sn-glycero-3-phosphocholine [oleoyl-sn-glycero-3-phosphocholine]: CHEBI:76083; formula C26H52NO7P, charge 0; SMILES *OC[C@H](COP(=O)([O-])OCC[N+](C)(C)C)O*
Reaction SMILES (left to right): CCCCCCCCCCCCCCCCOC[C@H](CO)OC.CCCCCCCC/C=C\CCCCCCCC(=O)OC[C@H](COP(=O)([O-])OCC[N+](C)(C)C)OC(=O)CCCCCCC/C=C\CCCCCCCC>>CCCCCCCC/C=C\CCCCCCCC(=O)OC[C@@H](COCCCCCCCCCCCCCCCC)OC.*OC[C@]([H])(COP(=O)([O-])OCC[N+](C)(C)C)O*
Status: approved, chemically balanced.

Enzymes curated in Swiss-Prot (5 proteins, 5 organisms):
- Mus musculus (Mouse): Pla2g15, Lysosomal phospholipase A and acyltransferase (Q8VEB4; physiological direction left-to-right; experimental; PMID:17626977)
- Bos taurus (Bovine): PLA2G15, Lysosomal phospholipase A and acyltransferase (Q8WMP9; physiological direction left-to-right; by similarity)
- Canis lupus familiaris (Dog) (Canis familiaris): PLA2G15, Lysosomal phospholipase A and acyltransferase (Q6XPZ3; physiological direction left-to-right; by similarity)
- Homo sapiens (Human): PLA2G15, Lysosomal phospholipase A and acyltransferase (Q8NCC3; physiological direction left-to-right; by similarity)
- Rattus norvegicus (Rat): Pla2g15, Lysosomal phospholipase A and acyltransferase (Q675A5; physiological direction left-to-right; by similarity)

Literature: PMID:17626977
